Relations of Homo sapiens beta-D-Galp-(1->4)-D-GlcpNAc in HumanCyc, through Pathway Commons
The pairs below are inferred automatically from reactions and complexes. Any citations are for those, not for the pair itself.

beta-D-Galp-(1->4)-D-GlcpNAc is produced from N-acetyl-D-glucosamine; UDP-alpha-D-galactose(2-).